# DBNDD1
Organism: Homo sapiens
Identifier: Q9H9R9
Protein name: Dysbindin domain-containing protein 1

Regulation collected from pathway and interaction resources:
TRIM32 (E3 ubiquitin-protein ligase TRIM32) inhibits DBNDD1 [SIGNOR; PMID 19349376]
AR (Androgen receptor) regulates transcription of DBNDD1 [HTRIdb; PMID 20610535]

Intercellular roles and location: intracellular